cis-3-Chloroallyl aldehyde
KEGG compound C16348
Also called: cis-3-Chloro-2-propenal

Properties
Formula: C3H3ClO
Exact mass: 89.9872
Mol weight: 90.51

Reactions
cis-3-Chloro-2-propene-1-ol + NAD+ <=> cis-3-Chloroallyl aldehyde + NADH + H+ (R05234, EC 1.1.1.1)
cis-3-Chloroallyl aldehyde + H2O <=> cis-3-Chloroacrylic acid + 2 H+ (R05238, EC 1.2.1.3)

Pathways
Chloroalkane and chloroalkene degradation (map00625)
Metabolic pathways (map01100)
Microbial metabolism in diverse environments (map01120)

Cross-references
PubChem: 47205656
NIKKAJI: J2.802.291C
